RPGR (retinitis pigmentosa GTPase regulator)
Signalling relations curated in SPIKE. Organism: Homo sapiens.

Interacts with: PDE6D (IP) [PMID 16189514]; RPGRIP1 (IP) [PMID 16189514]